lead nitrate
Daphnia magna, Comparative Toxicogenomics Database, MeSH C017461

Lead nitrate results in increased expression of mRNA:
- CPR111, DDX17, MFAS (PMID 19187980)

Lead nitrate results in decreased expression of mRNA:
- MRM1, RTCA, VTG1 (PMID 19187980)

Interactions in context:
- [nickel chloride co-treated with lead nitrate] results in increased expression of AHCY mRNA (PMID 19187980)
- [nickel chloride co-treated with lead nitrate] results in increased expression of ARR1 mRNA (PMID 19187980)
- lead nitrate promotes the reaction [nickel chloride results in decreased expression of CAD74A mRNA] (PMID 19187980)
- [nickel chloride co-treated with lead nitrate] results in increased expression of CBX5 mRNA (PMID 19187980)
- [nickel chloride co-treated with lead nitrate] results in decreased expression of CHER mRNA (PMID 19187980)
- [nickel chloride co-treated with lead nitrate] results in increased expression of CHI3L1 mRNA (PMID 19187980)
- [nickel chloride co-treated with lead nitrate] results in increased expression of CPA2 mRNA (PMID 19187980)
- [nickel chloride co-treated with lead nitrate] results in increased expression of CPA5 mRNA (PMID 19187980)
- [nickel chloride co-treated with lead nitrate] results in decreased expression of CPR97EA mRNA (PMID 19187980)
- [nickel chloride co-treated with lead nitrate] results in increased expression of CTSC mRNA (PMID 19187980)
- [nickel chloride co-treated with lead nitrate] results in increased expression of DDX5 mRNA (PMID 19187980)
- [nickel chloride co-treated with lead nitrate] results in increased expression of DICER1 mRNA (PMID 19187980)
- [nickel chloride co-treated with lead nitrate] results in decreased expression of ENDOU mRNA (PMID 19187980)
- [nickel chloride co-treated with lead nitrate] results in decreased expression of FABP3 mRNA (PMID 19187980)
- [nickel chloride co-treated with lead nitrate] results in increased expression of FABP7 mRNA (PMID 19187980)
- [nickel chloride co-treated with lead nitrate] results in decreased expression of FBXO28 mRNA (PMID 19187980)
- [nickel chloride co-treated with lead nitrate] results in increased expression of GLDC mRNA (PMID 19187980)
- [nickel chloride co-treated with lead nitrate] results in decreased expression of GPD1 mRNA (PMID 19187980)
- [nickel chloride co-treated with lead nitrate] results in increased expression of GRIPAP1 mRNA (PMID 19187980)
- [nickel chloride co-treated with lead nitrate] results in increased expression of HELZ mRNA (PMID 19187980)
- [nickel chloride co-treated with lead nitrate] results in increased expression of ITIH3 mRNA (PMID 19187980)
- [nickel chloride co-treated with lead nitrate] results in increased expression of ITIH4 mRNA (PMID 19187980)
- [nickel chloride co-treated with lead nitrate] results in increased expression of MANBA mRNA (PMID 19187980)
- [nickel chloride co-treated with lead nitrate] results in increased expression of MEP1B mRNA (PMID 19187980)
- lead nitrate promotes the reaction [nickel chloride results in increased expression of MFAS mRNA] (PMID 19187980)
- [nickel chloride co-treated with lead nitrate] results in decreased expression of MRPL4 mRNA (PMID 19187980)
- [nickel chloride co-treated with lead nitrate] results in increased expression of MSP300 mRNA (PMID 19187980)
- [nickel chloride co-treated with lead nitrate] results in decreased expression of NAPG mRNA (PMID 19187980)
- [nickel chloride co-treated with lead nitrate] results in decreased expression of PGK2 mRNA (PMID 19187980)
- [nickel chloride co-treated with lead nitrate] results in decreased expression of PSME4 mRNA (PMID 19187980)
- lead nitrate inhibits the reaction [nickel chloride results in increased expression of RESILIN mRNA] (PMID 19187980)
- lead nitrate promotes the reaction [nickel chloride results in increased expression of RH4 mRNA] (PMID 19187980)
- [nickel chloride co-treated with lead nitrate] results in decreased expression of RPS9 mRNA (PMID 19187980)
- lead nitrate promotes the reaction [nickel chloride results in decreased expression of RTCA mRNA] (PMID 19187980)
- nickel chloride promotes the reaction [lead nitrate results in decreased expression of RTCA mRNA] (PMID 19187980)
- [nickel chloride co-treated with lead nitrate] results in decreased expression of SEC61A2 mRNA (PMID 19187980)
- lead nitrate promotes the reaction [nickel chloride results in decreased expression of SEL1L mRNA] (PMID 19187980)
- [nickel chloride co-treated with lead nitrate] results in decreased expression of SPARC mRNA (PMID 19187980)
- [nickel chloride co-treated with lead nitrate] results in decreased expression of SSR1 mRNA (PMID 19187980)
- lead nitrate promotes the reaction [nickel chloride results in decreased expression of SSR2 mRNA] (PMID 19187980)
- lead nitrate inhibits the reaction [nickel chloride results in increased expression of VATPC mRNA] (PMID 19187980)
- [lead nitrate co-treated with nickel chloride] results in decreased expression of VTG1 mRNA (PMID 19187980)
- [nickel chloride co-treated with lead nitrate] results in decreased expression of VTG1 mRNA (PMID 19187980)
- [nickel chloride co-treated with lead nitrate] results in decreased expression of VTG2 mRNA (PMID 19187980)
